TFC4 (SGD:S000003279)
GO-CAM causal activity model. Organism: Saccharomyces cerevisiae S288C.

Annotated activities:
- TFC4 acts in transcription by RNA polymerase III [direct assay: PMID 2183033]
- TFC4 acts in 5S class rRNA transcription by RNA polymerase III [direct assay: PMID 2183033]
Other statements:
- TFC4 (contributes to DNA binding, bending) [direct assay: PMID 2002052]
- TFC4 (contributes to RNA polymerase III type 1 promoter sequence-specific DNA binding) [direct assay: PMID 2404611]
- TFC4 (contributes to RNA polymerase III type 2 promoter sequence-specific DNA binding) [direct assay: PMID 2404611]
- TFC4 (located in cytoplasm) [high throughput direct assay: PMID 22842922]
- TFC4 (located in nucleus) [high throughput direct assay: PMID 22842922]
- TFC4 (part of transcription factor TFIIIC complex) [direct assay: PMID 8387209]